Other in Geobacter metallireducens GS-15
Subsystem of iAF987, a genome-scale metabolic model of Geobacter metallireducens GS-15. It holds 14 reactions and 17 genes.

- Adenosine 5'-phosphosulfate + Reduced thioredoxin <=> AMP + 2 H+ + Sulfite + Oxidized thioredoxin in the cytosol. Adenosine 5'-phosphosulfate reductase; (EC 1.8.4.10), encoded by apr [Gmet_2858]. KEGG R07176; MetaNetX MNXR95901.
- Arsenate + Reduced thioredoxin => Arsenite + H2O + Oxidized thioredoxin in the cytosol. Arsenate reductase (thioredoxin) (EC 1.20.4.1, 1.20.4.4), encoded by arsC [Gmet_0521]. KEGG R10927; MetaNetX MNXR96114.
- Carbon monoxide + Ferredoxin (oxidized form 4:2) + H2O => CO2 + Ferredoxin (reduced form 4:2) + 2 H+ in the cytosol. Carbon monoxide dehydrogenase / acetyl-CoA synthase 2, encoded by cooS [Gmet_1902]. MetaNetX MNXR96829.
- L-Cysteine + H+ + NADPH => L-Alanine + Hydrogen sulfide + NADP+ in the cytosol. Cysteine lyase (nadph), encoded by Gmet_1300. MetaNetX MNXR97005.
- S-Adenosyl-L-methionine + Diploptene + 2 Flavodoxin reduced + H+ <=> Adenosylhopane + 2 Flavodoxin semi oxidized + L-Methionine in the cytosol. Diploptene adenosyltransferase and reductase, encoded by hpnH [Gmet_2823]. MetaNetX MNXR97775.
- 10-Formyltetrahydrofolate + L-Methionyl-tRNA (Met) => N-Formylmethionyl-tRNA + H+ + 5,6,7,8-Tetrahydrofolate in the cytosol. Methionyl-tRNA formyltransferase (EC 2.1.2.9), encoded by fmt [Gmet_3339]. KEGG R03940; MetaNetX MNXR99604.
- CO2 + H2O <=> H+ + Bicarbonate in the cytosol. HCO3 equilibration reaction (EC 4.2.1.1), encoded by can [Gmet_3517] or Gmet_0774 or Gmet_1242. Rhea 10749, 10748; KEGG R10092, R00132; MetaNetX MNXR100482.
- H2O + Diphosphate => H+ + 2 Phosphate in the cytosol. Inorganic diphosphatase (EC 3.6.1.1), encoded by Gmet_0503 or gppA-2 [Gmet_0880] or surE [Gmet_1419]. Rhea 24577, 24576; KEGG R00004; MetaNetX MNXR100808.
- ATP + Diphosphate <=> ADP + Inorganic triphosphate in the cytosol. Polyphosphate kinase, encoded by Gmet_1092 or ppk [Gmet_0133].
- H2O + Inorganic triphosphate => H+ + Phosphate + Diphosphate in the cytosol. Inorganic triphosphatase (EC 3.6.1.25), encoded by gppA-2 [Gmet_0880] or Gmet_0503 or surE [Gmet_1419]. Rhea 14158, 14160; KEGG R00138; MetaNetX MNXR103069.
- ATP + Phosphate <=> ADP + Diphosphate in the cytosol. Polyphosphate kinase, encoded by ppk [Gmet_0133] or Gmet_1092.
- NADPH + Selenocysteine => L-Alanine + NADP+ + Selenide in the cytosol. Selenocysteine lyase (nadph), encoded by sufS [Gmet_2006] or Gmet_1300. MetaNetX MNXR104313.
- ATP + H2O + Selenide => AMP + Phosphate + Selenophosphate in the cytosol. Selenophosphate synthase (EC 2.7.9.3), encoded by selD [Gmet_2907]. Rhea 18740, 18739; KEGG R03595; MetaNetX MNXR104322.
- 2 H+ + 2 Superoxide anion => Hydrogen peroxide + O2 in the cytosol. Superoxide dismutase (EC 1.15.1.1), encoded by sodA [Gmet_2410]. Rhea 20696, 20699; KEGG R00275; MetaNetX MNXR104498.

Genes: apr, arsC, cooS, Gmet_1300, hpnH, fmt, can, Gmet_0774, Gmet_1242, Gmet_0503, gppA-2, surE, Gmet_1092, ppk, sufS, selD, sodA